The Capsule Biogenesis/Assembly (CBA) Family (TC 1.B.73)
========================================================

Transporter Classification Database family. Class 1: Channels/Pores; subclass 1.B: β-Barrel Porins. Superfamily: Outer Membrane Pore-forming Protein I (OMPP-I) Superfamily.

Many pathogenic bacteria encase themselves in a polysaccharide capsule that provides a barrier to the physical and immunological challenges of the host. The mechanism by which the capsule assembles around the bacterial cell is poorly understood. Wzi, an integral outer-membrane protein from E. coli, has been implicated in the formation of group 1 capsules (Rahn et al. 2003). The 2.6 Å resolution structure of Wzi revealed an 18-stranded β-barrel fold with a novel arrangement of long extracellular loops that blocks the extracellular entrance and a helical bundle that plugs the periplasmic end (Bushell et al. 2013). Mutagenesis experiments showed that specific extracellular loops are required for in vivo capsule assembly. Wzi is a lectin that binds the K30 carbohydrate polymer. Mutants functionally deficient in vivo show no binding to K30 polymer in vitro.Apparently, Wzi is a novel outer-membrane lectin that assists in the formation of the bacterial capsule via direct interaction with capsular polysaccharides.